Caspase-1 complex
Organism: Mus musculus
Complex Portal accession: CPX-4242
Also called: Interleukin-1beta-converting enzyme complex; ICE complex; Active CASP1; Active Caspase-1
Assembly: Heterotetramer

A pro-inflammatory thiol protease complex that is activated in response to pathogen infections and toxins. Primarily acts in monocytes and macrophages. Activation by autocatalytic cleavage is an ATP-dependent reaction and occurs within an activation platform, the Inflammasome (CPX-4241, CPX-4243, CPX-4244, CPX-4261, CPX-4266, CPX-4269, CPX-4270 and CPX-4271). Once activated, it has a strict requirement for an Asp residue at position P1 and preferred cleavage sequence of Asp-Glu-Val-Asp-|-. It cleaves interleukins 1beta (Il1b, P10749) and Il18 (P70380) between an Asp and an Ala, releasing the mature cytokines which are involved in a variety of inflammatory processes. Cleaves and activates sterol regulatory element binding proteins (SREBPs). Related to, but independent of, Il1b activation it is also involved in pyroptosis of macrophages, a special case of cell death, associated with infection by intracellular pathogens where it cleaves Gsdmdc1 (Q9D8T2). However, as a side effect of pyroptosis active Il1b is often released form the dead cells and therefore some link exists between both activities. While primarily a pro-inflammatory caspase it can also promote apoptosis in non-immune cells, especially in response to brain, kidney and renal cell injury. Caspase-1-deficient mice are protected from several acute and chronic inflammatory diseases, including sepsis and colitis.

Properties: Heterotetramer consists of two anti-parallel arranged heterodimers, each one formed by a 20 kDa (p20) and a 10 kDa (p10) subunit. May also form linear polymers via CARD domain.

Gene Ontology: positive regulation of interleukin-1 beta production (GO:0032731); caspase complex (GO:0008303); pattern recognition receptor signaling pathway (GO:0002221); cytoplasm (GO:0005737); pyroptosis (GO:0070269); positive regulation of inflammatory response (GO:0050729); extracellular space (GO:0005615); positive regulation of neuron apoptotic process (GO:0043525); positive regulation of release of cytochrome c from mitochondria (GO:0090200); cysteine-type endopeptidase activity (GO:0004197)

Components:
Casp1 processed chain (Caspase-1, UniProt P29452-PRO_0000004526), 2 copies
Casp1 processed chain (Caspase-1, UniProt P29452-PRO_0000004528), 2 copies

EC: 3.4.22.36
Evidence: biological system reconstruction evidence based on orthology evidence used in manual assertion (ECO:0005544)
References: PMID 18725521, PMID 14663141, PMID 26611636, PMID 15296730, PMID 7721861, PMID 22764097